ccm2 (ZFIN:ZDB-GENE-040712-6)
Organism: Danio rerio
Type: Gene Ontology causal activity model

Annotated activities:
- ccm2 acts causally upstream of or within cell-cell junction assembly [mutant phenotype: PMID 19151727]
- ccm2 acts causally upstream of or within anterior/posterior axis specification [genetic interaction: PMID 26540726]
- ccm2 acts causally upstream of or within heart contraction [genetic interaction: PMID 26540726]
- ccm2 acts causally upstream of or within vasculogenesis [mutant phenotype: PMID 18469344]
- ccm2 acts causally upstream of or within heart development [mutant phenotype: PMID 20592472]